Candidate Homo sapiens genes, from OCR of the figure and alias matching: SOX2, STAT3, NOG, LIF, LIFR, NODAL, DUSP9, SMAD4, JUN, BMP4, APC, REST, E11S, HES1, ISL1

Caption: ‘Signaling pathways regulating pluripotency of stem cells’ KEGG pathway. Arbitrary signal intensity acquired from microarray analysis is represented by colors (green, higher; red, lower expression). Each gene of interest is assigned three colors, each representing change in expression levels between D7/D1, D15/D1 and D30/D1, respectively. KEGG, Kyoto Encyclopedia of Genes and Genomes; D, day of culture. Copyright permission obtained.
Paper: New Gene Markers Expressed in Porcine Oviductal Epithelial Cells Cultured Primary In Vitro Are Involved in Ontological Groups Representing Physiological Processes of Porcine Oocytes. Magdalena Kulus, et al. Int J Mol Sci. 2021 Feb;22(4):2082. PMC7923230, F2
Pathway figure: ‘Signaling pathways regulating pluripotency of stem cells’ KEGG pathway
